SynGO synapse annotation of Ptk2
GO-CAM causal activity model. Organism: Rattus norvegicus.
Rationale: Fig.1: "TBS produced a slightly more protracted increase in activated pPyk2 colocalized with PSD-95 (Fig. 1C).". Experimental description: "Acute transverse hippocampal slices (350 μm) were prepared from young adult (30- to 60-d-old) male Sprague Dawley rats using a Leica Vibroslicer (VT 1000S) or McIlwain tissue chopper, as described previously (Kramár et al., 2002, 2006; Chen et al., 2007)."

Annotated activities:
1. activity of Ptk2 [confocal microscopy, immunodetection assay: PMID 22973009]
   occurs in: postsynapse (part of glutamatergic synapse (part of hippocampal formation)) [PMID 22973009]

Gene products: Ptk2